2-Acyl-1-(1-alkenyl)-sn-glycero-3-phosphate + H2O <=> 1-Alkenyl-2-acylglycerol + Orthophosphate
KEGG reaction R07383

[Equation]
2-Acyl-1-(1-alkenyl)-sn-glycero-3-phosphate + H2O <=> 1-Alkenyl-2-acylglycerol + Orthophosphate

[Compounds]
* H2O (C00001, H2O)
* Orthophosphate (C00009, H3PO4)
* 1-Alkenyl-2-acylglycerol (C03454, C6H8O4R2)
* 2-Acyl-1-(1-alkenyl)-sn-glycero-3-phosphate (C15647, C6H9O7PR2)

[Substrate-product pairs]
* 1-Alkenyl-2-acylglycerol / 2-Acyl-1-(1-alkenyl)-sn-glycero-3-phosphate (RC00017)

[Pathways]
* Ether lipid metabolism (map00565)
* Metabolic pathways (map01100)

[Enzymes]
* (EC 3.1.3.-)

[Cross-references]
* RHEA: 36214
